Centriolar satellite;Plasma membrane
Organism: Homo sapiens
Source: HPA subcellular, main location

Members (5):
1. CEP55, FRMD8, GPRC5C, KLHL6, NHERF1